One subsystem of Kulyashov2020 - Genome-Scale Metabolic Model for Geobacillus icigianus (BioModels BIOMD0000001091), a genome-scale metabolic model of Geobacillus icigianus: 2 reactions and 7 genes.
The model assigns no subsystems; reactions are grouped by the KEGG pathway of their KEGG reaction, so a group may be only a fragment of its pathway.

1. FMNH2:NAD+ oxidoreductase, EC 1.5.1.41, 1.5.1.-, 1.5.1.42, 1.5.1.29, 1.5.1.39
   FMN + 2 H+ + NADH => FMNH2 + NAD  (cytosol)
   Genes: EP10_09735 and KFX35746.1 and KFX33328.1 and EP10_02830

2. ATP:D-glucose 6-phosphotransferase, EC 2.7.1.1, 2.7.1.2
   ATP + D-Glucose <=> ADP + D-glucose-6-phosphate + H+  (cytosol)
   Genes: KFX34943.1 and KFX34922.1 and EP10_05665

Genes: EP10_09735, KFX35746.1, KFX33328.1, EP10_02830, KFX34943.1, KFX34922.1, EP10_05665

Subsystem: Butirosin and neomycin biosynthesis